SLC33A1 (solute carrier family 33 (acetyl-CoA transporter), member 1)
Signalling relations curated in SPIKE. Organism: Homo sapiens.

Interacts with: POLR1H (IP) [PMID 16713569]